EC 3.4.16.5: carboxypeptidase C (BRENDA) (part 1 of 5)
Reaction: release of a C-terminal amino acid with broad specificity
Class: Hydrolases > Acting on peptide bonds (peptidases) > Serine-type carboxypeptidases
Synonyms: 3.4.16.1, A-type metallocarboxypeptidase, acidic serine carboxypeptidase, AtCPY, BRS1, carboxypeptidase a, carboxypeptidase A4, carboxypeptidase C, Carboxypeptidase II, carboxypeptidase Y, carboxypeptidase YSCY, carboxypeptidase-Y, Case, CatA, CathA, cathepsin A, CaY, CP-MI, CP-MIII, CP-WIII, CPA4, CPase, CPC, CPD-Y, CPW, CPY, Cpy1p, CTSA, Cxp1, deamidase, EC 3.4.12.1, hCath A, HPP, lysosomal carboxypeptidase A, lysosomal protective protein, MO54, More, MpiCP-1, MpiCP-2, Phaseolin, PpcA, proCPY, protective protein cathepsin A, protective protein/cathepsin A, retinoid-inducible serine carboxypeptidase, SCP, Scpep1, Ser carboxypeptidase, Ser carboxypeptidase-like protein, serine carboxpeptidase, serine carboxypeptidase, serine carboxypeptidase 1, serine carboxypeptidase I, serine carboxypeptidase Scpep1, SmSCP-1, TcCBP

Jusic, M.; Hinze, H.; Holzer, H. Inactivation of yeast enzymes by proteinase A and B and carboxypeptidase Y from yeast (1976), Hoppe-Seyler's Z. Physiol. Chem., 357, 735-740.
Organisms: Saccharomyces cerevisiae
Protein: baker's yeast
Substrates and products: no effect on the activity of malate dehydrogenase; inactivation of phosphoribosyltransferase
KM: overview: synthetic substrates
kcat: overview: synthetic substrates

Hayashi, R. Carboxypeptidase Y in sequence determination of peptides (1977), Methods Enzymol., 47, 84-93.
Organisms: Saccharomyces cerevisiae
Protein: baker's yeast
Substrates and products: acetyl-Tyr-ethyl ester + H2O -> ?; benzyloxycarbonyl-Phe-Leu + H2O -> benzyloxycarbonyl-Phe + Leu; endothelin + H2O -> ?; endothelin I + H2O -> endothelin(1-20) + Trp (containing the hydrophobic sequence Ile19-Ile20-Trp21-OH); no hydrolysis of poly-L-lysine; no hydrolysis of poly-L-proline; pancreatic carboxypeptidase A + H2O -> hydrolyzed carboxypeptidase A + C-terminal amino acid; pancreatic carboxypeptidase B + H2O -> hydrolyzed pancreatic carboxypeptidase B + C-terminal amino acid; poly-alpha-L-aspartic acid + H2O -> ? (slowly); poly-alpha-L-glutamic acid + H2O -> glutamic acid
Inhibitors (-): Ag+; Ba2+ (partial); benzyloxycarbonyl-L-phenylalanine chloromethyl ketone; Ca2+ (partial); Co2+ (partial); Cr2+ (partial); Cu+ (partial); diisopropyl fluorophosphate; Fe2+ (partial); Fe3+ (partial); Hg2+; L-amino acids (competitive); Mg2+ (partial); Mn2+ (partial); no inhibition by 1,10-phenanthroline; not inhibition by EDTA; NH2-blocked amino acids; Ni2+ (partial); p-chloromercuribenzenesulfonate; p-hydroxymercuribenzoate; phenylmethane sulfonylfluoride; Product analogs; substrate analogs; trans-cinnamate
KM: 0.022 mM for endothelin
kcat: 24.2 s-1 for endothelin
Post-translational modification: glycoprotein (16 residues of glucosamine and about 15% hexose)
Molecular weight: 61000 Da
pH stability: 3 (quick loss of activity below); 5.5-8 (8 h, 25°C, stable); 7 (at temperatures above 25°C the enzyme is most stable at pH 7.0)
Thermal stability: 25 °C (pH 5.5-8, stable); 60 °C (quick loss of activity above)
Stability: urea, 6 M, about 80% of activity is retained after 1 h
Organic solvents: 2-chloroethanol (10% stable at pH 7.0 for at least 15 min); dioxane (30% stable at pH 7.0 for at least 15 min); Ethylene glycol (60% stable at pH 7.0 for at least 15 min)

Jackman, H.L.; Morris, P.W.; Deddish, P.A.; Skidgel, R.A.; Erd÷s, E.G. Inactivation of endothelin I by deamidase (lysosomal protective protein) (1992), J. Biol. Chem., 267, 2872-2875.
Organisms: Homo sapiens
Substrates and products: 5-dimethylaminonaphthalene-1-sulfonyl-Phe-Leu-Arg + H2O -> 5-dimethylaminonaphthalene-1-sulfonyl-Phe-Leu + Arg; endothelin I + H2O -> endothelin(1-20) + Trp (containing the hydrophobic sequence Ile19-Ile20-Trp21-OH)
Inhibitors (-): benzyloxycarbonyl-Gly-Leu-Phe-CH2Cl; diisopropyl fluorophosphate
Source tissue: platelet; smooth muscle (vascular)
pH stability: 5.5 (somewhat unstable above at 37°C)

Valls, L.A.; Hunter, C.P.; Rothman, J.H.; Stevens, T.H. Protein sorting in yeast: the localization determinant of yeast vacuolar carboxypeptidase Y resides in the propeptide (1987), Cell, 48, 887-897.
Organisms: Saccharomyces cerevisiae
Localisation: vacuole (the localization determinant resides in the propeptide of the enzyme)

Remington, S.J.; Breddam, K. Carboxypeptidases C and D (1994), Methods Enzymol., 244, 231-248.
Organisms: Aspergillus niger, Aspergillus niger CDP-AI, Saccharomyces cerevisiae, Triticum aestivum
Protein: CDP-AI [Aspergillus niger, Aspergillus niger CDP-AI]; CDP-MIII and CDP-MI [Triticum aestivum]
Inhibitors (-): diisopropyl fluorophosphate [Aspergillus niger, Saccharomyces cerevisiae, Triticum aestivum]

Tschesche, H. Carboxypeptidase C (1977), Methods Enzymol., 47, 73-82.
Organisms: Citrus sp., Phaseolus vulgaris
Protein: orange [Citrus sp.]
Substrates and products: benzoyl-Arg-4-nitroanilide + H2O -> benzoyl-Arg + 4-nitrolaniline [Phaseolus vulgaris, Citrus sp.]; benzyloxycarbonyl-Leu-Phe + H2O -> benzyloxycarbonyl-Leu + Phe [Phaseolus vulgaris, Citrus sp.]; carboxypropionyl-Phe-4-nitroanilide + H2O -> carboxypropionyl-Phe + 4-nitroaniline [Phaseolus vulgaris, Citrus sp.]; Leu-4-nitroanilide + H2O -> Leu + 4-nitroaniline [Phaseolus vulgaris, Citrus sp.]; rapid release of: Phe, Tyr, Trp, Leu, Ile, Val, His, good release of: Ser, Thr, Met, Ala, Asp, Asn, Glu, Gln, Lys, Arg, Pro, S-carboxymethylcysteine, slow release: Gly, no release of: hydroxyproline, D-amino acids. The enzyme requires a free alpha-carboxyl group for action, only L-amino acids are cleaved. The cleavage is strongly influenced by the nature of the penultimate amino acid [Phaseolus vulgaris, Citrus sp.]
Source tissue: fruit (flavedo) [Citrus sp.]; leaf [Citrus sp.]
pH optimum: 5.3 [Citrus sp.]

Zuber, H. Carboxypeptidase C (1976), Methods Enzymol., 45, 561-568.
Organisms: Citrus sp.
Protein: orange
Substrates and products: benzyloxycarbonyl-Arg-Pro + H2O -> benzyloxycarbonyl-Arg + Pro; benzyloxycarbonyl-Leu-Phe + H2O -> benzyloxycarbonyl-Leu + Phe; splits off most readily aromatic and aliphatic amino acid residues at the carboxyl end; glycine is split off very slowly; neutral, basic and acid amino acids including proline are all hydrolyzed to approximately the same extent
Metals and ions: Zinc (possibly contains zinc in the active site, orange peel)
Inhibitors (-): diisopropyl fluorophosphate (peel enzyme inhibited, leaf enzyme not)
KM: 0.5 mM for benzyloxycarbonyl-Leu-Phe (orange peel); 4 mM for benzyloxycarbonyl-Arg-Pro (orange peel)
Source tissue: leaf; peel (flavedo)
Molecular weight: 86000 Da (enzyme from peel, gel filtration); 175000 Da (enzyme from leaf, gel filtration)
pH optimum: 5.3-5.7 (benzyloxycarbonyl-Leu-Phe, benzyloxycarbonyl-Arg-Pro, orange peel)
pI: 4.5 (orange leaf)
pH stability: 4-6 (orange leaf enzyme is unstable below pH 4 and above pH 6); 4-6 (stable, irreversible inactivation above pH 6, orange peel); 5 (most stable at, orange leaf enzyme)
Stability: orange peel enzyme is inactivated upon lyophilization
Storage: -20°C, pH 4.7-5.5, stable for several months; 4°C, pH 4.7-5.5, stable for a few days

Hayashi, R. Carboxypeptidase Y (1976), Methods Enzymol., 45, 568-587.
Organisms: Saccharomyces cerevisiae
Protein: baker's yeast
Substrates and products: acetyl-Phe ethyl ester + H2O -> ?; acetyl-Phe-Leu + H2O -> acetyl-Phe + Leu; Acetyl-Tyr ethyl ester + H2O -> ?; acetyl-Tyr-ethyl ester + H2O -> ?; benzoyl-L-Tyr-4-nitroanilide + H2O -> benzoyl-Tyr + 4-nitroaniline; benzoyl-Tyr-4-nitroanilide + H2O -> benzoyl-Tyr + 4-nitroaniline; Benzyloxycarbonyl-Ala-Leu + H2O -> Benzyloxycarbonyl-Ala + Leu; benzyloxycarbonyl-Glu-Leu + H2O -> benzyloxycarbonyl-Glu + Leu; benzyloxycarbonyl-Glu-Phe + H2O -> benzyloxycarbonyl-Glu + Phe; Benzyloxycarbonyl-Glu-Tyr + H2O -> Benzyloxycarbonyl-Glu + Tyr; benzyloxycarbonyl-Gly-Arg + H2O -> benzyloxycarbonyl-Gly + Arg; benzyloxycarbonyl-Gly-Glu + H2O -> benzyloxycarbonyl-Gly + Glu; benzyloxycarbonyl-Gly-Gly + H2O -> benzyloxycarbonyl-Gly + Gly; benzyloxycarbonyl-Gly-Gly-Phe + H2O -> benzyloxycarbonyl-Gly-Gly + Phe; Benzyloxycarbonyl-Gly-Leu + H2O -> Benzyloxycarbonyl-Gly + Leu; Benzyloxycarbonyl-Gly-Phe + H2O -> Benzyloxycarbonyl-Gly + Phe; benzyloxycarbonyl-Gly-Pro + H2O -> benzyloxycarbonyl-Gly + Pro; benzyloxycarbonyl-His-Leu + H2O -> benzyloxycarbonyl-His + Leu; benzyloxycarbonyl-His-Phe + H2O -> benzyloxycarbonyl-His + Phe; benzyloxycarbonyl-His-Tyr + H2O -> benzyloxycarbonyl-His + Tyr; benzyloxycarbonyl-Ile-Leu + H2O -> benzyloxycarbonyl-Ile + Leu; benzyloxycarbonyl-Leu-Leu + H2O -> benzyloxycarbonyl-Leu + Leu; benzyloxycarbonyl-Leu-Phe + H2O -> benzyloxycarbonyl-Leu + Phe; benzyloxycarbonyl-Nle-Leu + H2O -> benzyloxycarbonyl-Nle + Leu; benzyloxycarbonyl-Phe-Ala + H2O -> benzyloxycarbonyl-Phe + Ala; benzyloxycarbonyl-Phe-Glu + H2O -> benzyloxycarbonyl-Phe + Glu; benzyloxycarbonyl-Phe-Gly + H2O -> benzyloxycarbonyl-Phe + Gly; benzyloxycarbonyl-Phe-His + H2O -> benzyloxycarbonyl-Phe + His; benzyloxycarbonyl-Phe-Leu + H2O -> benzyloxycarbonyl-Phe + Leu; benzyloxycarbonyl-Phe-NH2 + H2O -> ?; benzyloxycarbonyl-Phe-Phe + H2O -> benzyloxycarbonyl-Phe + Phe; benzyloxycarbonyl-Phe-Pro + H2O -> benzyloxycarbonyl-Phe + Pro; benzyloxycarbonyl-Pro-Leu + H2O -> benzyloxycarbonyl-Pro + Leu; benzyloxycarbonyl-Ser-Leu + H2O -> benzyloxycarbonyl-Ser + Leu; benzyloxycarbonyl-Val-Leu + H2O -> benzyloxycarbonyl-Val + Leu; furylacryloyl-Phe ethyl ester + H2O -> ?; hippuryl-beta-phenyl lactate + H2O -> ?; substrates overview
Cofactors: no cofactor requirement
Metals and ions: the enzyme does not require metals for activity
Inhibitors (-): acetyl-D-Phe; acetyl-D-Phe ethyl ester; acetyl-D-Phe-ethyl ester; Acetyl-Phe; Ag+; Ba2+ (partial); benzyloxycarbonyl-D-Phe; benzyloxycarbonyl-D-Phe-D-Leu; benzyloxycarbonyl-L-phenylalanine chloromethyl ketone; benzyloxycarbonyl-Phe; beta-phenyl-L-lactate; Beta-phenylpropionate; Ca2+ (partial); Co2+ (partial); Cr2+ (partial); Cu+ (partial); D-Phe; D-Phe ethyl ester; Fe2+ (partial); Fe3+ (partial); Hg2+; iodoacetamide (slight); L-amino acids (competitive); Leu-Phe; Mg2+ (partial); Mn2+ (partial); NH2-blocked amino acids; Ni2+ (partial); p-hydroxymercuribenzoate; Phe; Phe-ethyl ester; phenylmethane sulfonylfluoride; poly-L-lysine; Product analogs; substrate analogs; trans-cinnamate
Ki: 0.2 mM for benzyloxycarbonyl-D-Phe-D-Leu (esterase activity); 0.3 mM for benzyloxycarbonyl-D-Phe-D-Leu (hydrolysis of benzyloxycarbonyl-Phe-Leu); 0.4 mM for Phe (esterase activity); 0.6 mM for benzyloxycarbonyl-Phe (esterase activity); 0.7 mM for benzyloxycarbonyl-Phe (hydrolysis of benzyloxycarbonyl-Phe-Leu); 0.9 mM for Leu-Phe (hydrolysis of benzyloxycarbonyl-Phe-Leu); 1.3 mM for benzyloxycarbonyl-D-Phe (esterase activity); 1.7 mM for benzyloxycarbonyl-D-Phe (hydrolysis of benzyloxycarbonyl-Phe-Leu); 1.9 mM for Beta-phenylpropionate (esterase activity); 2.6 mM for Leu-Phe (esterase activity); 2.6 mM for beta-phenyl-L-lactate (esterase activity); 3.1 mM for trans-cinnamate (esterase activity); 3.9 mM for Phe (hydrolysis of benzyloxycarbonyl-Phe-Leu); 4.5 mM for Beta-phenylpropionate (hydrolysis of benzyloxycarbonyl-Phe-Leu); 5.3 mM for D-Phe ethyl ester (hydrolysis of benzyloxycarbonyl-Phe-Leu); 5.7 mM for beta-phenyl-L-lactate (hydrolysis of benzyloxycarbonyl-Phe-Leu); 8 mM for trans-cinnamate (hydrolysis of benzyloxycarbonyl-Phe-Leu); 8.3 mM for Phe ethyl ester (hydrolysis of benzyloxycarbonyl-Phe-Leu); 9.1 mM for Phe ethyl ester (esterase activity); 11 mM for D-Phe ethyl ester (esterase activity); 12 mM for acetyl-D-Phe-ethyl ester (esterase activity); 20 mM for Acetyl-Phe (hydrolysis of benzyloxycarbonyl-Phe-Leu); 24 mM for D-Phe (hydrolysis of benzyloxycarbonyl-Phe-Leu); 25 mM for Acetyl-Phe (esterase activity); 30 mM for acetyl-D-Phe ethyl ester (hydrolysis of benzyloxycarbonyl-Phe-Leu); 260 mM for acetyl-D-Phe (hydrolysis of benzyloxycarbonyl-Phe-Leu)
KM: 0.075 mM for Furylacryloyl-Phe ethyl ester (wild-type); 0.1 mM for Benzyloxycarbonyl-Phe-Leu (pH 6.5, 25°C); 0.13 mM for benzoyl-Tyr-p-nitroanilide; 0.24 mM for Benzyloxycarbonyl-Phe-Leu (pH 6.0, 25°C); 0.36 mM for benzyloxycarbonyl-Phe-Glu (pH 4.5, 25°C); 0.41 mM for benzyloxycarbonyl-Phe-Glu (pH 5.5, 25°C); 0.45 mM for Hippuryl-beta-phenyl lactate; 0.5 mM for benzyloxycarbonyl-Leu-Phe (benzyloxycarbonyl-Phe-Phe at pH 6.5); 0.56 mM for benzyloxycarbonyl-Phe-Ala (pH 6.5, 25°C); 0.67 mM for benzyloxycarbonyl-Phe-Pro (pH 6.5, 25°C); 1.2 mM for acetyl-Phe ethyl ester (pH 8.0, 25°C); 1.28 mM for acetyl-Phe ethyl ester (pH 6.5, 25°C); 2.4 mM for Acetyl-Tyr-ethyl ester; 10 mM for benzyloxycarbonyl-Phe-NH2 (pH 8.0, 25°C); 11 mM for benzyloxycarbonyl-Phe-NH2 (pH 7.0, 25°C); 15 mM for benzyloxycarbonyl-Phe-NH2 (pH 6.0, 25°C)
kcat: 2.1 s-1 for benzoyl-Tyr-4-nitroanilide; 2.2 s-1 for benzyloxycarbonyl-Phe-NH2 (pH 7.0, 25°C); 2.8 s-1 for benzyloxycarbonyl-Phe-NH2 (pH 6.0, 25°C); 5.3 s-1 for benzyloxycarbonyl-Phe-NH2 (pH 8.0, 25°C); 15.1 s-1 for Benzyloxycarbonyl-Phe-Leu (pH 6.0); 21.2 s-1 for Hippuryl-beta-phenyl lactate; 105 s-1 for Acetyl-Tyr ethyl ester; 120 s-1 for acetyl-Phe ethyl ester (pH 8.0, 25°C); 122 s-1 for acetyl-Phe ethyl ester (pH 6.5, 25°C); 130 s-1 for Benzyloxycarbonyl-Phe-Leu (pH 6.5, 25°C); 140 s-1 for benzyloxycarbonyl-Phe-Gly; 420 s-1 for benzyloxycarbonyl-Phe-Phe; 465 s-1 for Benzyloxycarbonyl-Ala-Leu
Post-translational modification: glycoprotein (16 residues of glucosamine and about 15% hexose)
Subunits: x * 61000, SDS-PAGE
Molecular weight: 61000 Da (sedimentation equilibrium measurement)
pH optimum: 5.5 (or below, release of C-terminal acidic amino acids); 7 (around, release of C-terminal basic amino acids)
pH stability: 3 (quick loss of activity below); 5.5-8 (8 h, 25°C, stable); 6-8 (37°C, stable for 2 h); 7 (at temperatures above 25°C the enzyme is most stable at pH 7.0)
Thermal stability: 37 °C (pH 6-8, stable for 2 h); 60 °C (quick loss of activity above)
Stability: urea, 6 M, about 80% of activity is retained after 1 h
Organic solvents: 2-chloroethanol (10% stable at pH 7.0 for at least 15 min); dioxane (30% stable at pH 7.0 for at least 15 min); Ethylene glycol (60% stable at pH 7.0 for at least 15 min)

Winther, J.R.; Sorensen, P.; Kielland-Brandt, M.C. Refolding of a carboxypeptidase Y folding intermediate in vitro by low-affinity binding of the proregion (1994), J. Biol. Chem., 269, 22007-22013.
Organisms: Saccharomyces cerevisiae
Protein: carboxypeptidase Y
Source tissue: commercial preparation (expressed in Escherichia coli)
Renaturation: efficient folding of carboxypeptidase Y is dependent on the presence of the proregion. Thus denatured pro-carboxypeptidase Y, in contrast to the mature enzyme, refolds efficiently in vitro in low ionic strength buffers. Under these conditions denatured mature carboxypeptidase Y forms an inactive, soluble folding intermediate

Sorensen, S.B.; Raaschou-Nielsen, M.; Mortensen, U.H.; Remington, S.J.; Breddam, K. Site-directed mutagenesis on (Serine) carboxypeptidase Y from Yeast. The significance of Thr60 and Met398 in hydrolysis and aminolysis reactions. (1995), J. Am. Chem. Soc., 117, 5944-5950.
Organisms: Saccharomyces cerevisiae
Source tissue: commercial preparation from Peptech, Hilleroed, Denmark
Crystal structure: significance of Thr60 and Met398 in hydrolysis and aminolysis reactions
Organism: carboxypeptidase Y

Olesen, K.; Mortensen, U.H.; Aasmul-Olsen, S.; Kielland-Brandt, M.C.; Remington, S.J.; Breddam, K. The activity of carboxypeptidase Y toward substrates with basic P1 amino acid residues is drastically increased by mutational replacement of leucine 178 (1994), Biochemistry, 33, 11121-11126.
Organisms: Saccharomyces cerevisiae
Protein: carboxypeptidase Y
Substrates and products: activity towards substrates with basic P1 amino acid residues is drastically increased by mutational replacement of Leu178

Mortensen, U.H.; Raaschou-Nielsen, M.; Breddam, K. Recognition of C-terminal amide groups by (serine) carboxypeptidase Y investigated by site-directed mutagenesis (1994), J. Biol. Chem., 269, 15528-15532.
Organisms: Saccharomyces cerevisiae
Protein: carboxypeptidase Y
Natural substrates and products: the enzyme is involved in the degradation of biologically active peptide amides
Substrates and products: Asn51 and Glu145 of carboxypeptidase Y each donate a hydrogen bond to the alpha-carboxylate of peptide substrates. The same groups are involved in the interaction with the C-terminal carboxamide group of peptide amides. Asn51 donates a hydrogen bond to the C=O group of the substrate, and Glu145 (in the charged form) accepts one from the NH2 group of the substrate

Stennicke, H.R.; Mortensen, U.H.; Breddam, K. Studies on the hydrolytic properties of (serine) carboxypeptidase Y (1996), Biochemistry, 35, 7131-7141.
Organisms: Saccharomyces cerevisiae
Protein: carboxypeptidase Y
Substrates and products: furylacryloyl-Phe ethyl ester + H2O -> ?; furylacryloyl-Phe-Gly + H2O -> ?; furylacryloyl-Phe-Leu + H2O -> ?; furylacryloyl-Phe-NHEt + H2O -> ?; furylacryloyl-Phe-OGly + H2O -> ?; furylacryloyl-Phe-OGly-OH + H2O -> ?; studies on hydrolytic properties
KM: 0.16 mM for Furylacryloyl-Phe-OGly-OH (wild-type); 0.41 mM for benzyloxycarbonyl-Phe-Glu (furylacryloyl-Phe-Gly-OH)
kcat: 24.2 s-1 for Furylacryloyl-Phe-OGly-OH (wild-type enzyme); 61.7 s-1 for Furylacryloyl-Phe-OGly-OH (wild-type enzyme); 68.3 s-1 for Furylacryloyl-Phe ethyl ester (wild-type enzyme)
Source tissue: commercial preparation (Carlbiotech, Copenhagen, Denmark); commercial preparation (wild type and mutant enzyme)

Christensen, U. Effects of pH on carboxypeptidase-Y-catalyzed hydrolysis and aminolysis reactions (1994), Eur. J. Biochem., 220, 149-153.
Organisms: Saccharomyces cerevisiae
Organism: baker's yeast

Christensen, U.; Drohse, H.B.; Molgaard, L. Mechanism of carboxypeptidase-Y-catalysed peptide semisynthesis (1992), Eur. J. Biochem., 210, 467-473.
Organisms: Saccharomyces cerevisiae
Protein: baker's yeast
Substrates and products: mechanism of carboxypeptidase-Y-catalyzed peptide semisynthesis

Lewis, W.S.; Schuster, S.M. Structural requirements for nucleophilic substrates of carboxypeptidase Y (1991), J. Biol. Chem., 266, 20823-20827.
Organisms: Saccharomyces cerevisiae
Protein: carboxypeptidase Y
Substrates and products: structural requirements for nucleophilic substrates

Bradley, D. Isolation and characterization of a gene encoding a carboxypeptidase Y-like protein from Arabidopsis thaliana (1992), Plant Physiol., 98, 1526-1529.
Organisms: Arabidopsis thaliana
Molecular weight: nucleotide sequence

Jonson, B.A.; Aswad, D.W. Fragmentation of isoaspartyl peptides and proteins by carboxypeptidase Y: release of isoaspartyl dipeptides as a result of internal and external cleavage (1990), Biochemistry, 29, 4373-4380.
Organisms: Saccharomyces cerevisiae
Protein: carboxypeptidase Y
Substrates and products: isoaspartyl peptides + H2O -> isoaspartyl dipeptides
Inhibitors (-): beta-phenyl-L-lactate; Beta-phenylpropionate
Source tissue: commercial preparation (Boehringer Mannheim)

Nakagawa, Y.; Ghotb-Sharif, J.; Douglas, K.T. Carboxypeptidase Y from Saccharomyces cerevisiae. Conformational differences reflected in kinetic behaviour in water and deuterium oxide (1982), Biochim. Biophys. Acta, 706, 141-143.
Organisms: Saccharomyces cerevisiae
kcat: conformational differences reflected in kinetic behaviour in water and deuterium oxide
Post-translational modification: glycoprotein (25.3% carbohydrate, mannose 83.3% by weight, glucosamine 10.3%, with traces of galactose and galactosamine)
Molecular weight: 60000 Da
pH stability: rapid and irreversible inactivation at low pH

Chu, F.K.; Maley, F. Stabilization of the structure and activity of yeast carboxypeptidase Y by its high-mannose oligosaccharide chains (1982), Arch. Biochem. Biophys., 214, 134-139.
Organisms: Saccharomyces cerevisiae
Protein: baker's yeast
Post-translational modification: glycoprotein (structural integrity and functional activity is influenced by its associated carbohydrate component); proteolytic modification (structural integrity and functional activity is influenced by its associated carbohydrate component)

Fischer, E.P.; Holzer, H. Interaction of proteinases and their inhibitors from yeast. Activation of carboxypeptidase Y (1980), Biochim. Biophys. Acta, 615, 187-198.
Organisms: Saccharomyces cerevisiae
Protein: baker's yeast; baker's yeast (inactive form)
Inhibitors (-): in crude extract from baker's yeast carboxypeptidase Y is predominantly found in an inactive form
Purification: inactive form

Matern, H.; Barth, R.; Holzer, H. Chemical and physical properties of the carboxypeptidase Y-inhibitor from Bakers yeast (1979), Biochim. Biophys. Acta, 567, 503-510.
Organisms: Saccharomyces cerevisiae
Protein: baker's yeast
Substrates and products: acetyl-Tyr-ethyl ester + H2O -> ?
Inhibitors (-): carboxypeptidase Y inhibitor from baker's yeast (MW 23400-24000, purification, chemical and physical properties)

Lee, H.M.; Riordan, J.F. Does carboxypeptidase Y have intrinsic endopeptidase activity? (1978), Biochem. Biophys. Res. Commun., 85, 1135-1142.
Organisms: Saccharomyces cerevisiae
Protein: baker's yeast
Substrates and products: endopeptidase activity is due to the presence of contaminating amounts of yeast proteinase A and caution should by taken when employing carboxypeptidase Y preparations for sequence studies

Spr÷ssler, B.; Heilmann, H.D.; Grampp, E.; Uhlig, H. Properties of carboxypeptidase C isolated from orange leaves (1971), Hoppe-Seyler's Z. Physiol. Chem., 352, 1524-1530.
Organisms: Citrus sp.
Protein: orange
Substrates and products: benzyloxycarbonyl-Leu-Phe + H2O -> benzyloxycarbonyl-Leu + Phe; removes C-terminal aromatic, neutral acid and basic amino acids, proline bonds are hydrolyzed on both the amino and carboxyl side, glycine is attacked slowly; owing to its low specificity very suitable for sequence analysis; no hydrolysis of benzyloxycarbonyl-Gly-Pro
Metals and ions: no activation by metal ions
Inhibitors (-): 2-propanol (above 5%); diisopropyl fluorophosphate (peel enzyme inhibited, leaf enzyme not); ethanol (above 5%); not inhibition by EDTA
Source tissue: leaf
Molecular weight: 126000 Da (enzyme from peel, gel filtration); 175000 Da (enzyme from leaf, gel filtration)
pH optimum: 5.3
pH range: 4.5-6 (pH 4.5: about 70% of activity maximum, pH 6: about 55% of activity maximum)
Temperature optimum: 40 °C (20 min incubation, benzyloxycarbonyl-Leu-Phe)
Temperature range: 30 °C (30°C: about 65% of activity maximum, 60°C: about 70% of activity maximum)
pH stability: 4-6 (orange leaf enzyme is unstable below pH 4 and above pH 6); 5 (most stable at room temperature)
Stability: citrus peel enzyme is inactivated upon lyophilization; orange leaf enzyme is stable to lyophilization

Hayashi, R.; Bai, Y.; Hata, T. Evidence for an essential histidine in carboxypeptidase Y. Reaction with the chloromethyl ketone derivative of benzyloxycarbonyl-L-phenylalanine (1975), J. Biol. Chem., 250, 5221-5226.
Organisms: Saccharomyces cerevisiae
Protein: baker's yeast
Substrates and products: the mechanism involves a charge-relay system in the hydrolysis of peptide and ester substrates
Inhibitors (-): benzyloxycarbonyl-L-phenylalanyl chloromethane (diisopropylphosphorofluoridate-inactivated enzyme does not react with the inhibitor); diisopropyl fluorophosphate (benzyloxycarbonyl-L-phenylalanyl chloromethane-inhibited enzyme does not react with the inhibitor)

Bai, Y.; Hayashi, R. Properties of the single sulfhydryl group of carboxypeptidase Y. Effects of alkyl and aromatic mercurials on activities toward various synthetic substrates (1979), J. Biol. Chem., 254, 8473-8479.
Organisms: Saccharomyces cerevisiae
Protein: baker's yeast
Substrates and products: acetyl-Phe ethyl ester + H2O -> ?; acetyl-Phe-Leu + H2O -> acetyl-Phe + Leu; acetyl-Phe-NH2 + H2O -> ?; benzoyl-Gly-beta-phenyllactate + H2O -> ? (poor substrate); Benzyloxycarbonyl-Gly-Phe + H2O -> Benzyloxycarbonyl-Gly + Phe (poor substrate); benzyloxycarbonyl-Phe-Gly + H2O -> benzyloxycarbonyl-Phe + Gly; benzyloxycarbonyl-Phe-Leu + H2O -> benzyloxycarbonyl-Phe + Leu
Activators (+): 3-Phenyl-1-propanol (inhibits hydrolysis of benzyloxycarbonyl-Phe-Leu, activates hydrolysis of benzyloxycarbonyl-Gly-Phe); CH3-CH2-CH2-CH2-Hg (mercurials inhibit the hydrolysis of the good substrate benzyloxycarbonyl-L-Phe-L-Leu, the inhibition is repressed by the competitive inhibitors benzyloxycarbonyl-D-Phe-D-Leu-Leu-Phe, trans-cinnamate and acetyl-D-Phe ethyl ester. Aromatic, methyl and ethyl mercurials do not cause complete inactivation with the poor substrates benzyloxycarbonyl-Gly-Phe and benzoyl-Gly-beta,L-phenyllactate. Propyl and butyl-mercurials enhance these activities); CH3-CH2-CH2-Hg (mercurials inhibit the hydrolysis of the good substrate benzyloxycarbonyl-L-Phe-L-Leu, the inhibition is repressed by the competitive inhibitors benzyloxycarbonyl-D-Phe-D-Leu-Leu-Phe, trans-cinnamate and acetyl-D-Phe ethyl ester. Aromatic, methyl and ethyl mercurials do not cause complete inactivation with the poor substrates benzyloxycarbonyl-Gly-Phe and benzoyl-Gly-beta,L-phenyllactate. Propyl and butyl-mercurials enhance these activities)
Inhibitors (-): 3-Phenyl-1-propanol (inhibits hydrolysis of benzyloxycarbonyl-Phe-Leu, activates hydrolysis of benzyloxycarbonyl-Gly-Phe); Hg2+; p-hydroxymercuribenzene sulfonate (mercurials inhibit the hydrolysis of the good substrate benzyloxycarbonyl-L-Phe-L-Leu, the inhibition is repressed by the competitive inhibitors benzyloxycarbonyl-D-Phe-D-Leu-Leu-Phe, trans-cinnamate and acetyl-D-Phe ethyl ester. Aromatic, methyl and ethyl mercurials do not cause complete inactivation with the poor substrates benzyloxycarbonyl-Gly-Phe and benzoyl-Gly-beta,L-phenyllactate. Propyl and butyl-mercurials enhance these activities); p-hydroxymercuribenzoate (mercurials inhibit the hydrolysis of the good substrate benzyloxycarbonyl-L-Phe-L-Leu, the inhibition is repressed by the competitive inhibitors benzyloxycarbonyl-D-Phe-D-Leu-Leu-Phe, trans-cinnamate and acetyl-D-Phe ethyl ester. Aromatic, methyl and ethyl mercurials do not cause complete inactivation with the poor substrates benzyloxycarbonyl-Gly-Phe and benzoyl-Gly-beta,L-phenyllactate. Propyl and butyl-mercurials enhance these activities)
KM: influence of mercurials
kcat: influence of mercurials

Hayashi, R.; Bai, Y.; Hata, T. Kinetic studies of carboxypeptidase Y. I. Kinetic parameters for the hydrolysis of synthetic substrates (1975), J. Biochem., 77, 69-79.
Organisms: Saccharomyces cerevisiae
Protein: baker's yeast
Substrates and products: acetyl-Phe ethyl ester + H2O -> ?; acetyl-Phe-Leu + H2O -> acetyl-Phe + Leu; Acetyl-Tyr ethyl ester + H2O -> ?; acetyl-Tyr-ethyl ester + H2O -> ?; benzoyl-Gly-Arg + H2O -> benzoyl-Gly + Arg; benzoyl-Gly-beta-phenyllactate + H2O -> ?; benzoyl-Gly-Phe + H2O -> benzoyl-Gly + Phe; benzoyl-L-Tyr-4-nitroanilide + H2O -> benzoyl-Tyr + 4-nitroaniline; benzoyl-Tyr-4-nitroanilide + H2O -> benzoyl-Tyr + 4-nitroaniline; benzyloxycarbonyl-Ala-Ala + H2O -> benzyloxycarbonyl-Ala + Ala; benzyloxycarbonyl-Glu-Phe + H2O -> benzyloxycarbonyl-Glu + Phe; Benzyloxycarbonyl-Glu-Tyr + H2O -> Benzyloxycarbonyl-Glu + Tyr; benzyloxycarbonyl-Gly-Glu + H2O -> benzyloxycarbonyl-Gly + Glu; benzyloxycarbonyl-Gly-Gly + H2O -> benzyloxycarbonyl-Gly + Gly; benzyloxycarbonyl-Gly-Gly-Phe + H2O -> benzyloxycarbonyl-Gly-Gly + Phe; Benzyloxycarbonyl-Gly-Phe + H2O -> Benzyloxycarbonyl-Gly + Phe; benzyloxycarbonyl-His-Phe + H2O -> benzyloxycarbonyl-His + Phe; benzyloxycarbonyl-His-Tyr + H2O -> benzyloxycarbonyl-His + Tyr; benzyloxycarbonyl-Leu-Leu + H2O -> benzyloxycarbonyl-Leu + Leu; benzyloxycarbonyl-Leu-Phe + H2O -> benzyloxycarbonyl-Leu + Phe; benzyloxycarbonyl-Phe-Ala + H2O -> benzyloxycarbonyl-Phe + Ala; benzyloxycarbonyl-Phe-beta-Ala + H2O -> benzyloxycarbonyl-Phe + beta-Ala; benzyloxycarbonyl-Phe-Glu + H2O -> benzyloxycarbonyl-Phe + Glu; benzyloxycarbonyl-Phe-Gly + H2O -> benzyloxycarbonyl-Phe + Gly; benzyloxycarbonyl-Phe-His + H2O -> benzyloxycarbonyl-Phe + His; benzyloxycarbonyl-Phe-Leu + H2O -> benzyloxycarbonyl-Phe + Leu; benzyloxycarbonyl-Phe-NH2 + H2O -> ?; benzyloxycarbonyl-Phe-Phe + H2O -> benzyloxycarbonyl-Phe + Phe; benzyloxycarbonyl-Phe-Pro + H2O -> benzyloxycarbonyl-Phe + Pro; overview: synthetic substrates
Inhibitors (-): acetyl-D-Phe ethyl ester; benzyloxycarbonyl-D-Phe; benzyloxycarbonyl-D-Phe-D-Leu; benzyloxycarbonyl-Phe; dimethylformamide; ethanol; L-amino acids (competitive)
KM: 0.053 mM for benzyloxycarbonyl-Glu-Phe (pH 6.5, 25°C); 0.068 mM for benzyloxycarbonyl-Leu-Leu (pH 6.5, 25°C); 0.1 mM for Benzyloxycarbonyl-Phe-Leu (pH 6.5, 25°C); 0.1 mM for Benzyloxycarbonyl-His-Phe (pH 6.5, 25°C); 0.1 mM for benzyloxycarbonyl-Leu-Phe (pH 6.5, 25°C); 0.13 mM for benzyloxycarbonyl-Glu-Phe (pH 5.5, 25°C); 0.14 mM for Benzyloxycarbonyl-Glu-Tyr (pH 5.0, 25°C); 0.23 mM for Benzyloxycarbonyl-His-Phe (pH 7.0, 25°C); 0.36 mM for benzyloxycarbonyl-Phe-Glu (pH 4.5, 25°C); 0.38 mM for Benzyloxycarbonyl-His-Phe (pH 7.5, 25°C); 0.41 mM for benzyloxycarbonyl-Phe-Glu (pH 5.5, 25°C); 0.45 mM for benzoyl-Gly-beta-phenyllactate (pH 6.0, 25°C); 0.5 mM for benzyloxycarbonyl-Leu-Phe (pH 6.5, 25°C); 0.5 mM for Benzyloxycarbonyl-Glu-Tyr (pH 5.5, 25°C); 0.56 mM for benzyloxycarbonyl-Phe-Ala (pH 6.5, 25°C); 0.67 mM for benzyloxycarbonyl-Phe-Pro (pH 6.5, 25°C); 0.74 mM for Acetyl-Phe-Leu (pH 6.5, 25°C); 0.83 mM for benzyloxycarbonyl-His-Tyr (pH 5.7, 25°C); 0.9 mM for benzyloxycarbonyl-Phe-His (pH 5.5, 25°C); 1.15 mM for Benzyloxycarbonyl-Gly-Glu (pH 4.5, 25°C); 1.2 mM for acetyl-Phe ethyl ester (pH 8.0, 25°C); 1.28 mM for acetyl-Phe ethyl ester (pH 6.5, 25°C); 1.33 mM for benzyloxycarbonyl-His-Tyr (pH 6.5, 25°C); 1.7 mM for Benzyloxycarbonyl-Gly-Phe (pH 6.5, 25°C); 1.75 mM for benzyloxycarbonyl-Gly-Gly (pH 6.5, 25°C); 1.82 mM for benzyloxycarbonyl-His-Tyr (pH 7.5, 25°C); 2.4 mM for Acetyl-Tyr-ethyl ester (pH 8.0, 25°C); 3 mM for Benzyloxycarbonyl-Glu-Tyr (pH 6.0, 25°C); 3.2 mM for benzyloxycarbonyl-Phe-His (pH 6.5, 25°C); 3.26 mM for Benzyloxycarbonyl-Ala-Ala (pH 6.5, 25°C); 3.3 mM for benzyloxycarbonyl-Glu-Phe (pH 6.5, 25°C); 4 mM for benzyloxycarbonyl-Phe-Gly (pH 6.5, 25°C); 7.7 mM for benzoyl-Gly-Phe (pH 6.5, 25°C); 9 mM for benzyloxycarbonyl-Phe-beta-Ala (pH 6.5, 25°C); 9.09 mM for Benzyloxycarbonyl-Gly-Glu (pH 5.5, 25°C); 10 mM for benzyloxycarbonyl-Phe-NH2 (pH 8.0, 25°C); 10 mM for benzoyl-Gly-Arg (pH 6.5, 25°C); 11 mM for benzyloxycarbonyl-Phe-NH2 (pH 7.0, 25°C); 15 mM for benzyloxycarbonyl-Phe-NH2 (pH 6.0, 25°C); 16.5 mM for benzyloxycarbonyl-Phe-Glu (pH 6.5, 25°C)
kcat: 0.32 s-1 for Benzyloxycarbonyl-Gly-Glu (pH 4.5, 25°C); 0.46 s-1 for Benzyloxycarbonyl-Gly-Glu (pH 5.5, 25°C); 0.72 s-1 for Benzyloxycarbonyl-His-Phe (pH 6.5, 25°C); 1.44 s-1 for benzoyl-Gly-Arg (pH 6.5, 25°C); 1.82 s-1 for Benzyloxycarbonyl-His-Phe (pH 7.0, 25°C); 2.05 s-1 for Benzyloxycarbonyl-His-Phe (pH 7.5, 25°C); 2.18 s-1 for benzyloxycarbonyl-Gly-Gly (pH 6.5, 25°C); 2.2 s-1 for Benzyloxycarbonyl-Gly-Phe (pH 6.5, 25°C); 2.2 s-1 for benzyloxycarbonyl-Phe-NH2 (pH 7.0, 25°C); 2.8 s-1 for benzyloxycarbonyl-Phe-NH2 (pH 6.0, 25°C); 3 s-1 for benzyloxycarbonyl-Phe-His (pH 5.5, 25°C); 3.8 s-1 for benzoyl-Gly-Phe (pH 6.5, 25°C); 5.3 s-1 for benzyloxycarbonyl-Phe-NH2 (pH 8.0, 25°C); 6.85 s-1 for benzyloxycarbonyl-Leu-Leu (pH 6.5, 25°C); 8.2 s-1 for benzyloxycarbonyl-His-Tyr (pH 6.5 or pH 7.5, 25°C); 10.7 s-1 for benzyloxycarbonyl-His-Tyr (pH 5.7, 25°C); 11.6 s-1 for benzyloxycarbonyl-Phe-His (pH 6.5, 25°C); 13.3 s-1 for benzyloxycarbonyl-Glu-Phe (pH 6.5, 25°C); 15.5 s-1 for benzyloxycarbonyl-Glu-Phe (pH 4.5, 25°C); 16.8 s-1 for benzyloxycarbonyl-Glu-Phe (pH 5.5, 25°C); 18.8 s-1 for Benzyloxycarbonyl-Glu-Tyr (pH 5.0, 25°C); 19 s-1 for Benzyloxycarbonyl-Glu-Tyr (pH 5.5, 25°C); 21.2 s-1 for benzoyl-Gly-beta-phenyllactate (pH 6.0, 25°C); 23 s-1 for benzyloxycarbonyl-Phe-Pro (pH 6.5, 25°C); 23.8 s-1 for Benzyloxycarbonyl-Glu-Tyr (pH 6.0, 25°C); 24.5 s-1 for benzyloxycarbonyl-Phe-Glu (pH 4.5, 25°C); 26.2 s-1 for benzyloxycarbonyl-Phe-Glu (pH 5.5, 25°C); 36.1 s-1 for Acetyl-Phe-Leu (pH 6.5, 25°C); 46 s-1 for benzyloxycarbonyl-Leu-Phe (pH 6.5, 25°C); 66 s-1 for benzyloxycarbonyl-Phe-beta-Ala (pH 6.5, 25°C); 69.4 s-1 for Benzyloxycarbonyl-Ala-Ala (pH 6.5, 25°C); 96.5 s-1 for benzyloxycarbonyl-Phe-Glu (pH 6.5, 25°C); 105 s-1 for Acetyl-Tyr ethyl ester (pH 8.0, 25°C); 120 s-1 for benzyloxycarbonyl-Phe-Ala (pH 6.5, 25°C); 120 s-1 for acetyl-Phe ethyl ester (pH 8.0, 25°C); 122 s-1 for acetyl-Phe ethyl ester (pH 6.5, 25°C); 130 s-1 for Benzyloxycarbonyl-Phe-Leu (pH 6.5, 25°C); 140 s-1 for benzyloxycarbonyl-Phe-Gly (pH 6.5, 25°C); 420 s-1 for benzyloxycarbonyl-Phe-Phe (pH 6.5, 25°C)
pH optimum: 4.2 (hydrolysis of polyglutamic acid); 5.5 (peptides containing an acidic amino acid, e.g. benzyloxycarbonyl-Phe-Glu, and benzyloxycarbonyl-Glu-Phe); 6-7 (hydrolysis of peptides containing only neutral amino acids, e.g. benzyloxycarbonyl-Phe-Pro, benzyloxycarbonyl-Gly-Phe, benzyloxycarbonyl-Phe-Leu, benzoyl-Gly-Phe, acetyl-Phe-Leu); 6 (hydrolysis of benzoyl-Gly-Arg)
pH range: 5-9 (pH 5.0: about 45% of maximal activity, pH 9.0: about 75% of maximal activity, hydrolysis of acetyl-Phe ethyl ester); 5-7 (pH 5.0: about 45% of maximal activity, pH 7.0: about 50% of maximal activity, hydrolysis of hippuryl-L-beta-phenyllactate); 5.5-8.5 (pH 5.5: about 50% of maximal activity, pH 8.0: about 60% of maximal activity, hydrolysis of benzyloxycarbonyl-Phe-NH2); 5.5-8 (pH 5.5: about 50% of maximal activity, pH 8.0: about 35% of maximal activity, hydrolysis of benzoyl-Tyr-4-nitroanilide)